5-O-(Indol-3-ylacetyl-myo-inositol) D-galactoside (cpd02859) in ModelSEED biochemistry

formula C22H29NO12, charge 0, mass 499.0; SMILES O=C(Cc1c[nH]c2ccccc12)O[C@@H]1[C@H](O)[C@H](O)[C@@H](O)[C@H](O)[C@H]1O[C@@H]1O[C@H](CO)[C@H](O)[C@H](O)[C@H]1O; InChIKey CTIMKKNHIWVXHA-ICRLQBCGSA-N

KEGG C04695; MetaCyc 5-O-INDOL-3-YLACETYL-MYO-ETCETERA

Formed in:
- UDP-galactose + Indole-3-acetyl-myo-inositol <=> UDP + H+ + 5-O-(Indol-3-ylacetyl-myo-inositol) D-galactoside (rxn03010, EC 2.4.1.156)
- Indole-3-acetyl-myo-inositol + UDP-D-galactopyranose <=> UDP + H+ + 5-O-(Indol-3-ylacetyl-myo-inositol) D-galactoside (rxn42307, EC 2.4.1.156)
Consumed in:
- H2O + 5-O-(Indol-3-ylacetyl-myo-inositol) D-galactoside <=> beta D-Galactose + Indole-3-acetyl-myo-inositol (rxn23839)
- H2O + 5-O-(Indol-3-ylacetyl-myo-inositol) D-galactoside <=> Galactose + Indole-3-acetyl-myo-inositol (rxn48448)